Organism: Homo sapiens
Source: TRRUST v2
Content: regulatory links found by sentence-based text mining and checked by hand

Activated targets (9):
- ABCA1 (ATP binding cassette subfamily A member 1): PMID 14764426
- CPT1B (carnitine palmitoyltransferase 1B): PMID 15356291
- CXCR5 (C-X-C motif chemokine receptor 5): PMID 14993281
- HSD17B2 (hydroxysteroid 17-beta dehydrogenase 2): PMID 18270252, 17538076
- IL2RA (interleukin 2 receptor subunit alpha): PMID 12149223
- IL2RB (interleukin 2 receptor subunit beta): PMID 12149223
- IL2RG (interleukin 2 receptor subunit gamma): PMID 12149223
- NOL7 (nucleolar protein 7): PMID 20206243
- SERPINC1 (serpin family C member 1): PMID 8910619

Repressed targets (1):
- ABCC3 (ATP binding cassette subfamily C member 3): PMID 17272513

Targets, direction not stated (10):
- CYP7A1 (cytochrome P450 family 7 subfamily A member 1): PMID 19106115
- CGB5 (chorionic gonadotropin subunit beta 5): PMID 11564716
- TLR10 (toll like receptor 10): PMID 24373795
- HNF1A (HNF1 homeobox A): PMID 11027556
- ABCB11 (ATP binding cassette subfamily B member 11): PMID 11387316
- THBD (thrombomodulin): PMID 11036068
- PLD1 (phospholipase D1): PMID 17433303
- HNF4A (hepatocyte nuclear factor 4 alpha): PMID 11027556
- GNRH2 (gonadotropin releasing hormone 2): PMID 17451432
- CYP3A4 (cytochrome P450 family 3 subfamily A member 4): PMID 16608838, 18400206

Transcription factor: RXRA (retinoid X receptor alpha)
